The Intrinsic Permeability of Lipid Membranes (IPLM) Family (TC 1.D.218)

Transporter Classification Database family. Class 1: Channels/Pores; subclass 1.D: Non-Ribosomally Synthesized Channels.

The Intrinsic Permeability of Lipid Membranes (IPLM) Family

Comparing the permeability of 18 metabolites in unilamellar vesicles demonstrated that diether glycerol-1-phosphate lipids with methyl branches, often the most abundant membrane lipids of sampled archaea, are permeable to a wide range of compounds useful for core metabolic networks, including amino acids, sugars, and nucleobases. Permeability was significantly lower in diester glycerol-3-phosphate lipids without methyl branches, the common building blocks of bacterial membranes (Łapińska et al. 2023). Lipid osmosis, membrane tension, and other mechanochemical driving forces of lipid flow have been described (Zhang and Lin 2024).

Comparing the permeability of 18 metabolites demonstrated that diether glycerol-1-phosphate lipids with methyl branches, often the most abundant membrane lipids of sampled archaea, are permeable to a wide range of compounds useful for core metabolic networks, including amino acids, sugars, and nucleobases. Permeability is significantly lower in diester glycerol-3-phosphate lipids without methyl branches, the common building block of bacterial membranes (Łapińska et al. 2023). To identify the membrane characteristics that determine permeability, a variety of lipid forms bearing a diversity of intermediate characteristics were used. Increased membrane permeability was dependent on both the methyl branches on the lipid tails and the ether bond between the tails and the head group, both of which are present in the archaeal phospholipids. These permeability differences must have had profound effects on the cell physiology and proteome evolution of early prokaryotic forms. The abundance and distribution of transmembrane transporter-encoding protein families encoded on genomes sampled from across the prokaryotic tree of life showed that archaea tend to have a reduced repertoire of transporter gene families, consistent with increased membrane permeation (Łapińska et al. 2023).